Curated chemical-gene interactions, Comparative Toxicogenomics Database
Organism: Rattus norvegicus

Interactions in context:
- [PTGR1 protein co-treated with NADP] affects the reduction of the compound (PMID 11524419)

Compound: (2E)-decenal (MeSH C476489)
